Organism: Homo sapiens

Ligands in cell-cell communication lists:
1. [this receptor] (Vascular cell adhesion protein 1): listed by Cellinker (via LIANA)

Receptor: ITGB7+VCAM1